Effect of oxidized low-density lipoproteins (oxLDLs) binding to lectin-like oxLDL receptor-1 (LOX-1)
Detrimental impact of hyperlipidemia on the peripheral nervous system. Song Wu, et al. Neural Regen Res. 2012 Feb 15;7(5):392-399. PMC4350124, Figure 1

Effect of oxidized low-density lipoproteins (oxLDLs) binding to lectin-like oxLDL receptor-1 (LOX-1). LOX-1 on dorsal root ganglia (DRG) neurons binds to oxLDLs. OxLDLs may be endocytosed or transcytosed. Receptor binding initiates a signaling pathway leading to the activation of NAD(P)H oxidase and may also alter mitochondrial generation of reactive oxygen species (ROS). Glucose independently affects these same cellular targets[].NADPH: nicotinamide adenine dinucleotide phosphate hydratenucleotide; NADP+: oxidated NADPH; NOX: nitrogen oxides; pphox complex: phagocytic oxidase complex; TCA: tricarboxylicacidcycle.

Candidate Homo sapiens genes, from OCR of the figure and alias matching: NCF1, NCF2, DUOX1, RAC1, DUOX2, NOX4, NCF4, OLR1, NOX1, NOX3, NOX5, CYBA, CYBB
